NUAK2: innate immunity interactions
Curated in InnateDB. Organism: Homo sapiens.

APP interacts with NUAK2 (physical association). protein array, PMID 21832049
NUAK2 interacts with ELAVL1 (physical association; NUAK2 rna). anti bait coimmunoprecipitation, epithelial cell, cervical cancer cell line, PMID 19322201